Relations of Homo sapiens 4-(2-aminophenyl)-2,4-dioxobutanoate in Recon X, through Pathway Commons
These relations were computed from reaction records, so a cited paper may support only one of the underlying steps.

4-(2-aminophenyl)-2,4-dioxobutanoate is produced from 2-oxoglutarate(2-) [PMID 15016471]; L-kynurenine [PMID 15016471].
4-(2-aminophenyl)-2,4-dioxobutanoate is used to produce kynurenate [PMID 15016471, 16008534].